Data on one enzyme class from the literature (BRENDA)
Reaction: 4 S-adenosyl-L-methionine + 2-[(3S)-3-carboxy-3-aminopropyl]-L-histidine-[translation elongation factor 2] = 4 S-adenosyl-L-homocysteine + diphthine methyl ester-[translation elongation factor 2]
Natural substrates and products in Saccharomyces cerevisiae: 4 S-adenosyl-L-methionine + 2-[(3S)-3-carboxy-3-aminopropyl]-L-histidine-[translation elongation factor 2] -> 4 S-adenosyl-L-homocysteine + diphthine methyl ester-[translation elongation factor 2] (the eukaryotic enzyme is part of the biosynthetic pathway of diphthamide. The modification is sufficient to create diphtheria toxin sensitivity; product: diphthine methyl ester i.e. 2-[(3S)-3-carboxy methyl ester-3-(trimethylammonio)propyl]-L-histidine) [Lin 2014]; 4 S-adenosyl-L-methionine + 2-[(3S)-3-carboxy-3-aminopropyl]-L-histidine-[translation elongation factor 2] -> 4 S-adenosyl-L-homocysteine + diphthine methyl ester-[translation elongation factor 2] (eukaryotic diphthine synthase, Dph5, is a promiscuous methyltransferase that catalyzes an extraordinary N,O-tetramethylation of 2-(3-carboxy-3-aminopropyl)-L-histidine to yield diphthine methyl ester. This compound is an intermediates in the biosynthesis of the post-translationally modified histidine residue diphthamide, a unique and essential residue part of the eukaryotic elongation factor 2 (eEF2)) [Hoerberg 2018]; 4 S-adenosyl-L-methionine + 2-[(3S)-3-carboxy-3-aminopropyl]-L-histidine-[translation elongation factor 2] -> 4 S-adenosyl-L-homocysteine + diphthine methyl ester-[translation elongation factor 2] (the enzyme is involved in the diphthamide modification pathway) [Schaffrath 2016]; 4 S-adenosyl-L-methionine + 2-[(3S)-3-carboxy-3-aminopropyl]-L-histidine-[translation elongation factor 2] -> 4 S-adenosyl-L-homocysteine + diphthine methyl ester-[translation elongation factor 2] (in eukaryotes, the modification of an invariant histidine (His-699 in yeast) residue in translation elongation factor 2 (EF2) with diphthamide involves a conserved pathway encoded by the DPH1-DPH7 gene network. Diphthamide is the target for diphtheria toxin and related lethal ADP ribosylases, which collectively kill cells by inactivating the essential translocase function of EF2 during mRNA translation and protein biosynthesis) [Hawer 2018]
Substrates and products in Saccharomyces cerevisiae: 4 S-adenosyl-L-methionine + 2-[(3S)-3-carboxy-3-aminopropyl]-L-histidine-[translation elongation factor 2] -> 4 S-adenosyl-L-homocysteine + diphthine methyl ester-[translation elongation factor 2] (the relevant histidine of elongation factor 2 is His699 in Saccharomyces cerevisiae; product: diphthine methyl ester i.e. 2-[(3S)-3-carboxy methyl ester-3-(trimethylammonio)propyl]-L-histidine) [Lin 2014]; 4 S-adenosyl-L-methionine + 2-[(3S)-3-carboxy-3-aminopropyl]-L-histidine-[translation elongation factor 2] -> 4 S-adenosyl-L-homocysteine + diphthine methyl ester-[translation elongation factor 2] (homology modeling of the enzyme (Dph5) is carried out to provide the structure of Dph5, protein-protein docking and molecular dynamics to construct the Dph5-eukaryotic elongation factor 2 complex, and quantum mechanics/molecular mechanics calculations to outline a plausible mechanism. The calculations show that the methylation of N,O-tetramethylation of 2-(3-carboxy-3-aminopropyl)-L-histidine follows a typical SN2 mechanism, initiating with a complete methylation (trimethylation) at the N-position, followed by the single O-methylation. For each of the three N-methylation reactions, our calculations support a stepwise mechanism, which first involve proton transfer through a bridging water to a conserved aspartate residue D165, followed by a methyl transfer. Once fully methylated, the trimethyl amino group forms a weak electrostatic interaction with D165, which allows the carboxylate group of diphthine to attain the right orientation for the final methylation step to be accomplished) [Hoerberg 2018]; 4 S-adenosyl-L-methionine + 2-[(3S)-3-carboxy-3-aminopropyl]-L-histidine-[translation elongation factor 2] -> 4 S-adenosyl-L-homocysteine + diphthine methyl ester-[translation elongation factor 2] [Schaffrath 2016, Hawer 2018]
Function in Saccharomyces cerevisiae: metabolism (the eukaryotic enzyme is part of the biosynthetic pathway of diphthamide) [Lin 2014]; physiological function (eukaryotic diphthine synthase, Dph5, is a promiscuous methyltransferase that catalyzes an extraordinary N,O-tetramethylation of 2-(3-carboxy-3-aminopropyl)-L-histidine to yield diphthine methyl ester. This compound is an intermediates in the biosynthesis of the post-translationally modified histidine residue diphthamide, a unique and essential residue part of the eukaryotic elongation factor 2 (eEF2)) [Hoerberg 2018]; malfunction (DPH5 gene overexpression causes growth defects in several dph mutant backgrounds. Higher-than-normal levels of Dph5 can inhibit the function of EF2, particularly when the translation factor is incompletely modified) [Schaffrath 2016]; physiological function (the enzyme is involved in the diphthamide modification pathway) [Schaffrath 2016]; malfunction (growth inhibition by higher-than-normal Dph5 levels produced from DPH5 overexpression) [Hawer 2018]; physiological function (the enzyme is involved in modification of an invariant histidine (His-699 in yeast) residue in translation elongation factor 2 (EF2) with diphthamide. Diphthamide modified EF2 is important for translational accuracy and competitive cell growth in yeast) [Hawer 2018]
Natural substrates and products in Homo sapiens: 4 S-adenosyl-L-methionine + 2-[(3S)-3-carboxy-3-aminopropyl]-L-histidine-[translation elongation factor 2] -> 4 S-adenosyl-L-homocysteine + diphthine methyl ester-[translation elongation factor 2] [Mayer 2017]
Function in Homo sapiens: malfunction (complete inactivation of DPH1, DPH2, DPH4, and DPH5 generated viable cells without diphthamide. Reduced growth rates are observed for all clones with completely inactivated DPH5. These contain ACP-modified eEF2, which occurs only in DPH5-deficient cells and not in other variants) [BRENDA reference 758218]; physiological function (the diphthamide on human eukaryotic translation elongation factor 2 is the target of ADP ribosylating diphtheria toxin and Pseudomonas exotoxin A. This modification is synthesized by seven dipthamide biosynthesis proteins (DPH1-DPH7) and is conserved among eukaryotes and archaea. MCF7 breast cancer cell line-derived DPH gene knockout cells are generated to assess the impact of complete or partial inactivation on diphthamide synthesis and toxin sensitivity, and to address the biological consequence of diphthamide deficiency. Cells with heterozygous gene inactivation still contain predominantly diphthamide-modified eEF2 and are as sensitive to Pseudomonas exotoxin A and diphtheria toxin as parent cells. Thus, DPH gene copy number reduction does not affect overall diphthamide synthesis and toxin sensitivity. Complete inactivation of DPH1, DPH2, DPH4, and DPH5 generates viable cells without diphthamide. DPH1ko, DPH2ko, and DPH4ko harbor unmodified eEF2 and DPH5ko ACP-(diphthine-precursor)modified eEF2. Loss of diphthamide prevents ADP ribosylation of eEF2, renders cells resistant to Pseudomonas exotoxin A and diphtheria toxin, but does not affect sensitivity toward other protein synthesis inhibitors, such as saporin or cycloheximide. Cells without diphthamide (independent of which the DPH gene compromised) are presensitized toward nuclear factor of kappa light polypeptide gene enhancer in B cells (NF-kappaB) and death-receptor pathways without crossing lethal thresholds. Loss of diphthamide renders cells hypersensitive toward TNF-mediated apoptosis) [BRENDA reference 758218]; physiological function (DPH1 and DPH5 are essential to generate diphthamide on eukaryotic translation elongation factor 2, the sole target of ADP-ribosylating toxins. DPH1 and DPH5-deficient MCF7 are therefore resistant to ADP-ribosylation and cytotoxicity inflicted by toxins that target eEF2-diphthamide) [Mayer 2017]
Variants in Homo sapiens: D57G (mutant retains activity) [Mayer 2017]; delA212 (frequently occurring DPH5 isoform retained activity) [Mayer 2017]; E60stop (inactive mutant containing intact N-terminus with truncations after amino acid 207) [Mayer 2017]; G87R (mutant retains activity) [Mayer 2017]; Q170H (mutant retains activity) [Mayer 2017]; R207stop (inactive mutant containing intact N-terminus with truncations after amino acid 207) [Mayer 2017]; S123C (mutant retains activity) [Mayer 2017]; W136stop (inactive mutant containing intact N-terminus with truncations after amino acid 207) [Mayer 2017]
Cloning in Homo sapiens: expression of DPH1 and DPH5 cDNA in DPH deficient MCF7 cells [Mayer 2017]
Natural substrates and products in Drosophila sp. (in: flies): 4 S-adenosyl-L-methionine + 2-[(3S)-3-carboxy-3-aminopropyl]-L-histidine-[translation elongation factor 2] -> 4 S-adenosyl-L-homocysteine + diphthine methyl ester-[translation elongation factor 2] (post-translational modification of eukaryotic elongation factor 2 (eEF2)) [Tsuda-Sakurai 2020]
Substrates and products in Drosophila sp. (in: flies): 4 S-adenosyl-L-methionine + 2-[(3S)-3-carboxy-3-aminopropyl]-L-histidine-[translation elongation factor 2] -> 4 S-adenosyl-L-homocysteine + diphthine methyl ester-[translation elongation factor 2] [Tsuda-Sakurai 2020]
Function in Drosophila sp. (in: flies): physiological function (Dph5 is required for gross translation activation and high dMyc protein level in RasV12 tumor-like hyperplasia. Dph5 is involved in the regulation of ribosome biogenesis genes. Diphthamidation is required for translation activation partly through the regulation of ribosome biogenesis in Ras-induced tumor-like hyperplasia model in Drosophila gut) [Tsuda-Sakurai 2020]
Substrates and products in Cricetulus griseus: 4 S-adenosyl-L-methionine + 2-[(3S)-3-carboxy-3-aminopropyl]-L-histidine-[translation elongation factor 2] -> 4 S-adenosyl-L-homocysteine + diphthine methyl ester-[translation elongation factor 2] (in the absence of ATP, S-adenosyl-L-methionine donates three methyl groups to form the trimethylamine and converts the intermediate intermediate to diphthine. The methyltransferase activity is specific for a single soluble cytosolic protein, translation elongation factor 2) [Moehring 1988]
Localisation in Cricetulus griseus: cytosol [Moehring 1988]
Source tissue in Cricetulus griseus: CHO-K1 cell [Moehring 1988]
Natural substrates and products in Saccharomyces cerevisiae ATCC 204508: 4 S-adenosyl-L-methionine + 2-[(3S)-3-carboxy-3-aminopropyl]-L-histidine-[translation elongation factor 2] -> 4 S-adenosyl-L-homocysteine + diphthine methyl ester-[translation elongation factor 2] (the eukaryotic enzyme is part of the biosynthetic pathway of diphthamide. The modification is sufficient to create diphtheria toxin sensitivity; product: diphthine methyl ester i.e. 2-[(3S)-3-carboxy methyl ester-3-(trimethylammonio)propyl]-L-histidine) [Lin 2014]
Substrates and products in Saccharomyces cerevisiae ATCC 204508: 4 S-adenosyl-L-methionine + 2-[(3S)-3-carboxy-3-aminopropyl]-L-histidine-[translation elongation factor 2] -> 4 S-adenosyl-L-homocysteine + diphthine methyl ester-[translation elongation factor 2] (the relevant histidine of elongation factor 2 is His699 in Saccharomyces cerevisiae; product: diphthine methyl ester i.e. 2-[(3S)-3-carboxy methyl ester-3-(trimethylammonio)propyl]-L-histidine) [Lin 2014]

Substrates and products in Cricetulus griseus CHO-K1: 4 S-adenosyl-L-methionine + 2-[(3S)-3-carboxy-3-aminopropyl]-L-histidine-[translation elongation factor 2] -> 4 S-adenosyl-L-homocysteine + diphthine methyl ester-[translation elongation factor 2] (in the absence of ATP, S-adenosyl-L-methionine donates three methyl groups to form the trimethylamine and converts the intermediate intermediate to diphthine. The methyltransferase activity is specific for a single soluble cytosolic protein, translation elongation factor 2) [Moehring 1988]

Enzyme: EC 2.1.1.314: diphthine methyl ester synthase.
Class: Transferases > Transferring one-carbon groups > Methyltransferases
Synonyms: diphthine methyltransferase, Dph5, S-adenosyl-L-methionine:elongation factor 2 methyltransferase
MetaCyc pathways: diphthamide biosynthesis II (eukaryotes)
Protein in Saccharomyces cerevisiae: studied in [Moehring 1988, Schaffrath 2016, Hawer 2018]; DPH5 (P32469) [Chen 1988, Lin 2014, Hoerberg 2018]
Names used in Saccharomyces cerevisiae: diphthine methyltransferase (ambiguous) [Chen 1988]; Dph5 (ambiguous) [Chen 1988]; S-adenosyl-L-methionine:elongation factor 2 methyltransferase (ambiguous) [Chen 1988]; Dph5 [Lin 2014, Hoerberg 2018, Schaffrath 2016, Hawer 2018]; diphthine synthase [Hoerberg 2018]
Protein in Homo sapiens: DPH5 (Q9H2P9) [BRENDA reference 758218, Mayer 2017]
Names used in Homo sapiens: Dph5 [BRENDA reference 758218, Mayer 2017]
Protein in Drosophila sp. (in: flies): studied in [Tsuda-Sakurai 2020]
Names used in Drosophila sp. (in: flies): Dph5 [Tsuda-Sakurai 2020]
Protein in Cricetulus griseus: studied in [Moehring 1988]
Protein in Saccharomyces cerevisiae ATCC 204508: DPH5 (P32469) [Chen 1988, Lin 2014]

References:
[Moehring 1988] Moehring, J.M.; Moehring, T.J. The post-translational trimethylation of diphthamide studied in vitro (1988), J. Biol. Chem., 263, 3840-3844.
[Chen 1988] Chen, J.Y.C.; Bodley, J.W. Biosynthesis of diphthamide in Saccharomyces cerevisiae. Partial purification and characterization of a specific S-adenosylmethionine:elongation factor 2 methyltransferase (1988), J. Biol. Chem., 263, 11692-11696.
[Lin 2014] Lin, Z.; Su, X.; Chen, W.; Ci, B.; Zhang, S.; Lin, H. Dph7 catalyzes a previously unknown demethylation step in diphthamide biosynthesis (2014), J. Am. Chem. Soc., 136, 6179-6182.
[Tsuda-Sakurai 2020] Tsuda-Sakurai, K.; Kimura, M.; Miura, M. Diphthamide modification of eEF2 is required for gut tumor-like hyperplasia induced by oncogenic Ras (2020), Genes Cells, 25, 76-85 .
[Hoerberg 2018] Hoerberg, J.; Saenz-Mendez, P.; Eriksson, L.A. QM/MM studies of Dph5 - a promiscuous methyltransferase in the eukaryotic biosynthetic pathway of diphthamide (2018), J. Chem. Inf. Model., 58, 1406-1414 .
[Schaffrath 2016] Schaffrath, R.; Abdel-Fattah, W.; Klassen, R.; Stark, M. The diphthamide modification pathway from Saccharomyces cerevisiae - revisited (2016), Mol. Microbiol., 94, 1213-1226 .
[Hawer 2018] Hawer, H.; Ütkür, K.; Arend, M.; Mayer, K.; Adrian, L.; Brinkmann, U.; Schaffrath, R. Importance of diphthamide modified EF2 for translational accuracy and competitive cell growth in yeast (2018), PLoS ONE, 13, e0205870 .
[BRENDA reference 758218] BRENDA reference 758218 
[Mayer 2017] Mayer, K.; Schröder, A.; Schnitger, J.; Stahl, S.; Brinkmann, U. Influence of DPH1 and DPH5 protein variants on the synthesis of diphthamide, the target of ADPRibosylating toxins (2017), Toxins, 9, E78 .